Ortholog: serine/threonine-protein kinase CAK1
KEGG ortholog K06667
Symbol: CAK1
EC: 2.7.11.22

Pathways:
* Cell cycle - yeast (map04111)

Functional classification:
* Enzymes > 2. Transferases > 2.7  Transferring phosphorus-containing groups > 2.7.11  Protein-serine/threonine kinases > 2.7.11.22  cyclin-dependent kinase

Genes in model organisms:
* Saccharomyces cerevisiae (budding yeast): CAK1

Cross-references:
* GO: 0004693

References:
* Schaber M et al. CAK1 promotes meiosis and spore formation in Saccharomyces cerevisiae in a CDC28-independent fashion. Mol Cell Biol 22:57-68 (2002) PMID:11739722
